juvenile hormone III
Trichoplusia ni, Comparative Toxicogenomics Database, MeSH C036585

Juvenile hormone III results in increased activity of protein:
- JHE (PMID 15893999)
